Data on one enzyme class from the literature (BRENDA) (part 4 of 4)
Reaction: Activation of trypsinogen by selective cleavage of Lys6-/-Ile bond
Substrates and products in Struthio camelus: alpha-benzoyl-DL-Arg-4-nitroanilide + H2O -> alpha-benzoyl-DL-Arg + 4-nitroaniline [Naude 1993]; trypsinogen + H2O -> trypsin + ? (bovine trypsinogen) [Naude 1993]
Source tissue in Struthio camelus: duodenum [Naude 1993]
Post-translational modification in Struthio camelus: side-chain modification (glycoprotein contains 1.01% hexosamine, 2.17% hexose, 0.36% sialic acid and 0.53% fucose) [Naude 1993]
Subunits in Struthio camelus: dimer (2 * 62000, SDS-PAGE) [Naude 1993]
Molecular weight in Struthio camelus: 62000 Da (2 * 62000, SDS-PAGE) [Naude 1993]; 127000 Da (gradient PAGE) [Naude 1993]
pH optimum in Struthio camelus: 5.2-5.7 (bovine trypsinogen) [Naude 1993]
Substrates and products in synthetic construct: AhR6-C/EBP -> ? (hybrid of the AhR basic region and C/EBP leucine zipper. Reaction under standard conditions (at 37°C in 50 mM Tris buffer, pH 7.6) is rapid and somewhat nonspecific. After just 15 min incubation, 82% of the protein has been cleaved at multiple sites, prolonged incubation causes further degradation of cleavage products) [Shahravan 2008]
Activators (+) in synthetic construct: changing pH, temperature, or the amount of the enzyme has no effect on cleavage pattern [Shahravan 2008]; Urea (addition of urea (1-4 M) greatly improves enterokinase cleavage specificity at the canonical site and reduces adventitious cleavage) [Shahravan 2008]
Inhibitors (-) in synthetic construct: Urea (use of higher amounts of urea (ca. 5 M) has an inhibitory effect on the enzyme activity) [Shahravan 2008]
Natural substrates and products in Mus musculus: Trypsinogen + H2O -> ? (initiation of digestive enzyme activation by converting trypsinogen into trypsin) [Xin 1998]
Source tissue in Mus musculus: duodenum (duodenal enterocytes are the major type of cells expressing enterokinase) [Xin 1998]; small intestine [Xin 1998]

Enzyme: EC 3.4.21.9: enteropeptidase.
Protein in Struthio camelus: studied in [Naude 1993]
Protein in synthetic construct: studied in [Shahravan 2008]
Names used in synthetic construct: enterokinase [Shahravan 2008]
Protein in Mus musculus: studied in [Xin 1998]

References:
[Xin 1998] Xin, Y.; Zheng, X.; Lu, D.; Rubin, D.C.; Pung, C.Y.M.; Sadler, J.E. Structure of murine enterokinase (enteropeptidase) and expression in small intestine during development (1998), Gastrointest. Liver Physiol., 37, G342-G349.
[Naude 1993] Naude, R.J.; da Silva, D.; Egde, W.; Oelofsen, W. The isolation and partial characterization of enterokinase from ostrich (Struthio camelus) duodenal mucosa (1993), Comp. Biochem. Physiol. B, 105, 591-595.
[Shahravan 2008] Shahravan, S.H.; Qu, X.; Chan, I.S.; Shin, J.A. Enhancing the specificity of the enterokinase cleavage reaction to promote efficient cleavage of a fusion tag (2008), Protein Expr. Purif., 59, 314-319.